An enzyme class
Reactions measured:
- S-Adenosyl-L-methionine + Caffeoyl-CoA <-> S-Adenosyl-L-homocysteine + Feruloyl-CoA
- S-Adenosyl-L-methionine + 5-Hydroxyferuloyl-CoA <-> S-Adenosyl-L-homocysteine + Sinapoyl-CoA

EC 2.1.1.104, caffeoyl-CoA O-methyltransferase (SABIO-RK enzyme)
Other names: caffeoyl-CoA 3-O-methyltransferase; S-adenosyl-L-methionine:caffeoyl-CoA 3-O-methyltransferase; caffeoyl coenzyme A methyltransferase; trans-caffeoyl-CoA 3-O-methyltransferase
Class: Transferases > Transferring one-carbon groups > Methyltransferases